Pathway figure: Urinary excretion of epigenetically modified DNA as a marker of pediatric ALL status and chemotherapy response
Paper: The urinary excretion of epigenetically modified DNA as a marker of pediatric ALL status and chemotherapy response. Rafal Rozalski, et al. Sci Rep. 2021;11:21345. PMC8560782, F1
Text mining of the figure suggests these Homo sapiens genes: TDG, UNG, SMUG1, MBD4

Caption: The cytosine methylation and active demethylation pathway. (DNMT4: DNA methyltransferase, TETs: ten eleven translocation enzymes, AID: activation-induced cytosine deaminase, APOBEC: apolipoprotein B mRNA editing enzyme, TDG: thymine DNA glycosylase, SMUG1: single-strand-selective monofunctional uracil-DNA glycosylase 1, UNG: uracil-DNA glycosylase, MBD4: methyl-CpG-binding domain protein 4, BER: base excision repair). Reprinted from Biochimica et Biophysica Acta—Reviews on Cancer, 1869 (1), Olinski R, Gackowski D, Cooke M. Endogenously generated DNA nucleobase modifications source, and significance as possible biomarkers of malignant transformation risk, and role in anticancer therapy, 29–41 (2018), with permission from Elsevier.
